Caption: Molecular mechanisms involved in cachexia are modulated by oxidative stress. Atrophic factors can generate oxidative stress in skeletal muscle by the activation of different sources of reactive oxygen species, such as the mitochondria, xanthine oxidase (XO), and NADPH oxidase complex with Nox subunit, in addition to the decrease in antioxidant species. Oxidative stress is able to produce mitochondrial dysfunction, increase ubiquitin proteasome system activity, increase myonuclear apoptosis, decrease the protein synthesis pathway, and deregulate autophagy, all of which are involved in cachexia-skeletal muscle atrophy.
Paper: Role of Oxidative Stress as Key Regulator of Muscle Wasting during Cachexia. Johanna Ábrigo, et al. Oxid Med Cell Longev. 2018;2018:2063179. PMC5896211, F2
Pathway figure: Molecular mechanisms involved in cachexia are modulated by oxidative stress
